Proliferating cell hypothesis: similarities between cancer cells and Plasmodium falciparum
The proliferating cell hypothesis: a metabolic framework for Plasmodium growth and development. J. Enrique Salcedo-Sora, et al. Trends Parasitol. 2014 Apr;30(4):170-175. PMC3989997, F1

Proliferating cell hypothesis: similarities between cancer cells and Plasmodium falciparum. Principle end products of glucose consumption (lactate, alanine, pyruvate, glycerol-3-phosphate, and glycerol, shown in red boxes) are similar in both cancer cells and asexual intraerythrocytic malaria parasites . A high glycolytic flux maintains rate-limiting glycolytic intermediates to support nucleotide (via glucose-6-phosphate to 5-phosphoribosyl-α-pyrophosphate) and lipid biosynthesis (via dihydroxyacetone phosphate to glycerol-3-phosphate). Metabolic modifications () allow aerobic glycolysis/fermentation to proceed rapidly whilst keeping tricarboxylic acid (TCA) flux low. Anapleorotic glutaminolysis follows past part of the TCA cycle through the five-carbon α-ketoglutarate . Subsequent conversion of oxaloacetate to phosphoenolpyruvate (PEP) by phosphoenolpyruvate carboxykinase (PEPCK, EC 4.1.1.49) allows for further synthesis of biosynthetic intermediates (e.g., via shikimate pathway and isoprenoid biosynthesis ). Abbreviations: GLUT-1, glucose transporter 1; PfHT1, Plasmodium falciparum hexose transporter 1; HK, hexokinase (EC 2.7.1.1); PGI, phosphoglucose isomerase (EC 5.3.1.9); PFK, phosphofructokinase (EC 2.7.1.11); G3PDH, glyceraldehyde 3 phosphate dehydrogenase (EC 1.2.1.12); PGK, phosphoglycerate kinase (EC 2.7.2.3); PK, pyruvate kinase (EC 2.7.1.40); LDH, lactate dehydrogenase (EC 1.1.1.27); PEPCase, phosphoenolpyruvate carboxylase (EC 4.1.1.31); PC, pyruvate carboxylase (EC 6.4.1.1); PDH, pyruvate dehydrogenase (EC 1.2.4.1); BCKDH, branched chain ketoacid dehydrogenase (EC 1.2.4.4); Suc-CoA, succinyl-CoA.
